degQ
Bacillus subtilis 168, DBTBS 4.1

Genes
Genes Synonyms Direction Genome position Function COG ID
degQ sacQ - 3257092..3257232

 

Operon evidence: Genome analysis
Reference: Yang M, et al. (1986)

Promoters

Binding factor Regulation Location Absolute position Binding seq.(cis-element) Experimental evidence
ComA Positive -74:-32 3257339..3257381 AGATTTGCGGTGTCACGCAGGACTTTTTTGCATACTTTTCGGT Msadek T, et al. (1991): DP DB RG
DegU Positive -393:-186 ND ND Msadek T, et al. (1990): DB RG
Msadek T, et al. (1991): DP DB RG
SigA Promoter -48:+20 3257288..3257355 TTTGCATACTTTTCGGTGAAAAATGAGCCGAAAGCAGACACACTATTAGTAACAGATCAAATACCTAG Yang M, et al. (1986): S1

Terminator

Terminator sequence Absolute position Position from stop codon Free energy [kcal/mol] Downstream of
AAAAAGACTTGGAAACAAGTCTTTTTTTTCGTTCTA
     >>>>>>    <<<<<<
3257072..3257087
5..20
-10.4
degQ
